PathWhiz transport with no transporter recorded (Plasmodium falciparum)

Etoposide catechol: Cytoplasm <=> Extracellular Space
Etoposide ortho-quinone: Cytoplasm <=> Extracellular Space